Pathway figure: Examples of the major signaling pathways that proteoglycans interact with in prostate cancer
Paper: Proteoglycans in Prostate Cancer Progression and Therapy Resistance. Ivana Samaržija, et al. Medicina (Kaunas). 2025 Dec;61(12). PMC12734850, F3
Candidate Homo sapiens genes, from OCR of the figure and alias matching: AR, EGFR, CTNNB1

Caption: The examples of the major signaling pathways that proteoglycans interact with in prostate cancer. (1) Endostatin inhibits the androgen receptor (AR) signaling pathway, just like (3) decorin, which also inhibits the epidermal growth factor receptor (EGFR) pathway. The interaction of (2) betaglycan with AR is hypothesized. The (4) perlecan-semaphorin 3A-plexin A1-neuropilin-1 (PSPN) complex leads to focal adhesion kinase (FAK) inhibition and integrin deactivation. During PC progression, MMPs can cleave perlecan and/or Sema3A, which re-activates the integrin signaling, leading to progression to metastasis. (5) Glypican 1 was suggested to interact with WNT3A, while glypican 5 was suggested to inhibit signaling that leads to β-catenin activation. Betaglycan (6) was shown to increase WNT5A (considered to be a non-canonical WNT ligand) levels and β-catenin signaling. Finally, asporin (7) was shown to increase the expression of β-catenin and its accumulation in the nucleus
